Mitochondrial Beta-Oxidation of Short Chain Saturated Fatty Acids (SMP0000480, PW000171)

Organism: Homo sapiens
Category: Metabolite Pathway / Metabolic

Summary:
Beta-oxidation is the major degradative pathway for fatty acid esters in humans. Fatty acids and their CoA esters are found throughout the body, playing roles such as components of cellular lipids, regulators of enzymes and membrane channels, ligands for nuclear receptors, precursor molecules for hormones, and signalling molecules. Beta-oxidation occurs in the peroxisomes and mitochondria, the latter of which is depicted here. Whether beta-oxidation starts in the mitochondria or the peroxisome depends on the length of the fatty acid. Medium to long chain fatty acids go directly to the mitochondria, whereas very long chain fatty acids (>22 carbons) may be first metabolized down to octanyl-CoA in the peroxisomes and then transported to the mitochondria for the remainder of the oxidation. Beta-oxidation begins with fatty acids first being activated by an acyl-coenzyme A synthetase. This process uses ATP to produce a reactive fatty acyl adenylate which then reacts with coenzyme A to produce a fatty acyl-CoA. Short and medium chain fatty acids can enter the mitochondria directly via diffusion where they are activated in the mitochondrial matrix by acyl-coenzyme A synthetases. Long chain fatty acids must be activated in the outer mitochondrial membrane then transported as a carnatine complex into the mitochondria. A double bond is formed between C-2 and C-3 to produce trans-Δ2-enoyl-CoA which is catalyzed by acyl-CoA-dehydrogenases in the mitochondria. Enoyl CoA hydratase then hydrates the double bond between C-2 and C-3 to produce a L-beta-hydroxyacyl CoA which then has its hydroxyl group converted to a keto group to produce beta-ketoacyl CoA. Finally, the beta-ketoacyl CoA is cleaved by beta-ketothiolase and a thiol group is inserted between C-2 and C-3 to reduce the acyl-CoA and produce acetyl-CoA. Acetyl-CoA can then enter the citric acid cycle.

Proteins:
Enoyl-CoA hydratase, mitochondrial (ECHS1, P30084); Acyl-CoA synthetase short-chain family member 3, mitochondrial (ACSS3, Q9H6R3); Short-chain specific acyl-CoA dehydrogenase, mitochondrial (ACADS, P16219); 3-ketoacyl-CoA thiolase, mitochondrial (ACAA2, P42765); Acetyl-CoA acetyltransferase, mitochondrial (ACAT1, P24752); 3-hydroxyacyl-CoA dehydrogenase type-2 (HSD17B10, Q99714); Hydroxyacyl-coenzyme A dehydrogenase, mitochondrial (HADH, Q16836); Long-chain specific acyl-CoA dehydrogenase, mitochondrial (ACADL, P28330)

Metabolites:
(2E)-Hexenoyl-CoA; 3-Hydroxybutyryl-CoA; 3-Hydroxyhexanoyl-CoA; 3-Oxohexanoyl-CoA; Acetoacetyl-CoA; Acetyl-CoA; Adenosine monophosphate; Adenosine triphosphate; Butyryl-CoA; Caproic acid; Coenzyme A; Crotonoyl-CoA; Hexanoyl-CoA; Hydrogen Ion; NAD; NADH; Pyrophosphate; Reduced electron-transfer flavoprotein; Water; electron-transfer flavoprotein

Steps:
1. Transport: Caproic acid [Cytosol] => Caproic acid [Mitochondrial Matrix]
2. Coenzyme A + Adenosine triphosphate + Caproic acid => Adenosine monophosphate + Hexanoyl-CoA + Pyrophosphate; catalyst: Acyl-CoA synthetase short-chain family member 3, mitochondrial (ACSS3); EC 6.2.1.1; in Mitochondrial Matrix
3. electron-transfer flavoprotein + Hexanoyl-CoA => Reduced electron-transfer flavoprotein + (2E)-Hexenoyl-CoA; catalyst: Short-chain specific acyl-CoA dehydrogenase, mitochondrial (ACADS); EC 1.3.8.1; in Mitochondrion
4. 3-Hydroxyhexanoyl-CoA <=> Water + (2E)-Hexenoyl-CoA; catalyst: Enoyl-CoA hydratase, mitochondrial (ECHS1); EC 4.2.1.17; in Mitochondrial Matrix
5. 3-Hydroxyhexanoyl-CoA + NAD <=> 3-Oxohexanoyl-CoA + NADH + Hydrogen Ion; catalyst: 3-hydroxyacyl-CoA dehydrogenase type-2 (HSD17B10), Hydroxyacyl-coenzyme A dehydrogenase, mitochondrial (HADH); in Mitochondrial Matrix
6. electron-transfer flavoprotein + Butyryl-CoA <=> Reduced electron-transfer flavoprotein + Crotonoyl-CoA; catalyst: Long-chain specific acyl-CoA dehydrogenase, mitochondrial (ACADL); EC 1.3.8.8; in Mitochondrion
7. 3-Hydroxybutyryl-CoA <=> Crotonoyl-CoA + Water; catalyst: Enoyl-CoA hydratase, mitochondrial (ECHS1); EC 4.2.1.17; in Mitochondrial Matrix
8. 3-Hydroxybutyryl-CoA + NAD => Acetoacetyl-CoA + NADH + Hydrogen Ion; catalyst: Hydroxyacyl-coenzyme A dehydrogenase, mitochondrial (HADH), 3-hydroxyacyl-CoA dehydrogenase type-2 (HSD17B10); in Mitochondrial Matrix
9. Coenzyme A + Acetoacetyl-CoA => 2 Acetyl-CoA; catalyst: Acetyl-CoA acetyltransferase, mitochondrial (ACAT1), 3-ketoacyl-CoA thiolase, mitochondrial (ACAA2); EC 2.3.1.16; in Mitochondrial Matrix
10. Acetyl-CoA + Butyryl-CoA => 3-Oxohexanoyl-CoA + Coenzyme A; catalyst: Acetyl-CoA acetyltransferase, mitochondrial (ACAT1), 3-ketoacyl-CoA thiolase, mitochondrial (ACAA2); EC 2.3.1.16; in Mitochondrial Matrix

Linked pathways:
Fatty Acid Elongation in Mitochondria (SMP0000054) via Caproic acid; Citric Acid Cycle (SMP0000057) via Acetyl-CoA; Mitochondrial Beta-Oxidation of Medium Chain Saturated Fatty Acids (SMP0000481) via Hexanoyl-CoA; Fatty Acid Biosynthesis (SMP0000456) via Caproic acid

References:
PMID 17028011, PMID 8973539, PMID 8685242, PMID 14702039, PMID 15489334, PMID 17762044, PMID 9073515, PMID 25125611